EC 4.2.1.35: (R)-2-methylmalate dehydratase (BRENDA)
Reaction: (R)-2-methylmalate = 2-methylmaleate + H2O
Class: Lyases > Carbon-oxygen lyases > Hydro-lyases
Synonyms: Citraconate hydratase, Hydratase, citraconate, Citraconase, Citramalate hydro-lyase
BRENDA pathways: isoleucine metabolism
KEGG pathways: C5-Branched dibasic acid metabolism; Valine, leucine and isoleucine biosynthesis
MetaCyc pathways: 2,5-xylenol and 3,5-xylenol degradation; L-isoleucine biosynthesis II

Protein:
- Pseudomonas sp. [Subramanian 1968]
- NCIB 9869; Pseudomonas putida [Hopper 1980]
- the organism carries a transmissible plasmid pRA500 which encodes the degradation of 3,5-xylenol via gentisate pathway; NCIB 9869; Pseudomonas putida [Jain 1996, Jain 1984]

Natural substrates and products:
- 2-Methylmaleate + H2O -> ? (enzyme in the pathway of metabolism of 3,5-xylenol and oxidation of p-cresol); Pseudomonas putida [Hopper 1980, Jain 1984]

Substrates and products:
- 2-Methylmaleate + H2O -> (R)-2-Methylmalate; Pseudomonas putida, Pseudomonas putida NCIB9869 [Jain 1996, Hopper 1980, Jain 1984]
- 2-Methylmaleate + H2O -> (R)-2-Methylmalate (product: i.e. L-citramalate); Pseudomonas sp. [Subramanian 1968]

Metals and ions:
- Fe2+ (required for maximal activity); Pseudomonas sp. [Subramanian 1968]

Activators (+):
- Cys (sulfhydryl compound is required for maximal activity); Pseudomonas sp. [Subramanian 1968]
- GSH (sulfhydryl compound is required for maximal activity); Pseudomonas sp. [Subramanian 1968]
- mercaptoethanol (sulfhydryl compound is required for maximal activity); Pseudomonas sp. [Subramanian 1968]
- Thioglycollate (sulfhydryl compound is required for maximal activity); Pseudomonas sp. [Subramanian 1968]

Inhibitors (-):
- 2,2'-dipyridyl (1 mM, 99% inhibition in absence of GSH, 74% inhibition in presence of 0.5 mM GSH); Pseudomonas sp. [Subramanian 1968]
- Cu2+; Pseudomonas sp. [Subramanian 1968]
- diphosphate (1 mM, 99% inhibition in absence of GSH, 74% inhibition in presence of 0.5 mM GSH); Pseudomonas sp. [Subramanian 1968]
- EDTA (1 mM, 99% inhibition in absence of GSH, 74% inhibition in presence of 0.5 mM GSH); Pseudomonas sp. [Subramanian 1968]
- Hg2+; Pseudomonas sp. [Subramanian 1968]
- iodoacetate; Pseudomonas sp. [Subramanian 1968]
- PCMB; Pseudomonas sp. [Subramanian 1968]

KM:
- 1.1 mM for 2-methylmaleate; Pseudomonas sp. [Subramanian 1968]

pH optimum:
- 7.5; Pseudomonas sp. [Subramanian 1968]

pH range:
- 6.3-8.2 (pH 6.3: about 30% of maximal activity, pH 8.2: about 55% of maximal activity); Pseudomonas sp. [Subramanian 1968]

References:
[Jain 1996] Jain, R.K. The molecular cloning of genes specifying some enzymes of the 3,5-xylenol degradative pathway (1996), Appl. Microbiol. Biotechnol., 45, 502-508.
[Subramanian 1968] Subramanian, S.S.; Raghavendra Rao, M.R. Purification and properties of citraconase (1968), J. Biol. Chem., 243, 2367-2372.
[Hopper 1980] Hopper, D.J.; Kemp, P.D. Regulation of enzymes of the 3,5-xylenol-degradative pathway in Pseudomonas putida: evidence for a plasmid (1980), J. Bacteriol., 142, 21-26.
[Jain 1984] Jain, R.K.; Bayly, R.C.; Skurray, R.A. Characterization and physical analysis of a 3,5-xylenol degradative plasmid in Pseudomonas putida (1984), J. Gen. Microbiol., 130, 3019-3028.